MNXR134099: reaction in the MetaNetX namespace

Reaction: toluquinol + NADP(+) = 2-methyl-1,4-benzoquinone + H(+) + NADPH
Mass and charge balanced.
EC numbers: 1.1.1; 1.1.1.184 (carbonyl reductase (NADPH)); 1.8.1.9 (thioredoxin-disulfide reductase (NADPH))

The same reaction in each source database:
- SABIO-RK 9899: NADPH + Methyl-1,4-benzoquinone = NADP+ + Methylhydroquinone
